Pathway figure: Looking into Endoplasmic Reticulum Stress: The Key to Drug-Resistance of Multiple Myeloma?
Paper: Looking into Endoplasmic Reticulum Stress: The Key to Drug-Resistance of Multiple Myeloma?. Guangqi Wang, et al. Cancers (Basel). 2022 Nov;14(21):5340. PMC9654020, F1
Text mining of the figure suggests these Homo sapiens genes: ATF6, XBP1, TRAF2, ATF4, MCU, CAMKK2, MTOR

Caption: Classical signaling pathways of the unfolded protein response, and Ca2+ leakage under ERS (endoplasmic reticulum stress). Various adverse factors cause ERS within tumor cells, such as chemocytotoxicity, nutrition deprivation, production of ROS (reactive oxygen species), etc. Increasing ERS leads to ERAD (ER-associated degradation) and arousal of the ERSR. The UPR is the main part of the ERSR. When unfolded or misfolded proteins aggregate in the ER lumen, Grp78/BiP dissociates from sensor proteins ATF6, IRE1, and PERK on the ER membrane, triggering a downstream signaling cascade. Activated ATF6 migrates to the Golgi apparatus, and is cleaved to transform into a transcriptional factor, which regulates the transcription of UPR genes including XBP1. Activated PERK is able to phosphorylate eIF2α and mobilize ATF4 to promote cellular adaptation. Functional transcriptional factors that are mobilized in the UPR will translocate to the nucleus, and exert multiple biological effects that promote protein synthesis attenuation, ER chaperones expression, cell cycle arrest, inflammation, autophagy, or apoptosis. Apart from activating XBP1 and the subsequent expression of CHOP, IRE1 is also able to promote pro-inflammatory JNK activation through activating TRAF2, which may impact cell fate by regulating BCL-2 family proteins or caspase-12 (or caspase-4 in human cells). Under ERS, another important alteration that impacts cell fate is Ca2+ leakage from the ER. Ca2+ leaked from the ER may induce apoptosis by activating the mitochondria pathway or caspase-12 (or caspase-4) on the ER membrane, or promote autophagy by activating DAPK1 or by inhibiting mTOR through the CAMKK2-AMPK pathway.
